Organism: Homo sapiens

Regulation collected from pathway and interaction resources:
GUCY2C (Guanylyl cyclase C) acts on [this gene product] [HINT, HPMR, HPRD, PhosphoPoint; PMID 10601865, 11889121, 10845107]
HNF1A (Hepatocyte nuclear factor 1-alpha) induces transcription of [this gene product] [ExTRI, NTNU.Curated, TFactS; PMID 9357824]

Intercellular roles and location: ecm, extracellular, ligand, secreted

Target: GUCA2A
Identifier: Q02747
Protein name: Guanylin